Relations of Homo sapiens AQP5 in PhosphoSitePlus, through Pathway Commons

AQP5 has its phosphorylation controlled by PRKACA [PMID 18042467, 18478076, 18583321, 26569106, 29384694].